Mevalonate arm of cholesterol biosynthesis pathway
Organism: Homo sapiens. WikiPathways WP4190.
Classified as: cell; cholesterol biosynthetic pathway; mitochondria transport pathway; altered cholesterol biosynthetic pathway; obsolete metabolising cell; isoprenoid biosynthetic pathway

This pathway describes the mevalonate arm of the cholesterol biosynthesis pathway within different cellular regions.
This pathway is also known as the isoprenoid pathway or HMG-CoA reductase pathway, and is an essential metabolic pathway present in eukaryotes, archaea, and some bacteria. This pathway produces two five-carbon building blocks (isopentenyl pyrophosphate (IPP) and dimethylallyl pyrophosphate (DMAPP)), which are the precursors for various isoprenoids, a compound class containing cholesterol, vitamin K, coenzyme Q10, and all steroid hormones.

View more details on which drugs are related to these reactions at WP4189. View the broader scope of cholesterol metabolism at WP430.

Steps of the pathway:
- Acetyl-CoA leads to [Mitochondrial beta-oxidation of fatty acids]
- Acetyl-CoA is converted to acetoacetyl-CoA (catalysed by ACAT1; Rhea 21037)
- Acetyl-CoA is converted to 3-hydroxy-3-methylglutaryl-CoA (Rhea 10190; TESTCASE: Annotated with Rhea ID in opposite direction; should be RHEA:10189)
- Acetyl-CoA -- Acetyl-CoA
- acetoacetyl-CoA is converted to 3-hydroxy-3-methylglutaryl-CoA (Rhea 10189)
- 3-hydroxy-3-methylglutaryl-CoA is converted to Acetyl-CoA + acetoacetate (catalysed by HMGCL; Rhea 24405)
- Acetyl-CoA is converted to acetoacetyl-CoA (catalysed by ACAT2; Rhea 21037; TESTCASE: side metabolite not connected to conversion interaction (compared to ACAT1 interaction))
- Acetyl-CoA is converted to 3-hydroxy-3-methylglutaryl-CoA (catalysed by HMGCS1)
- acetoacetyl-CoA is converted to 3-hydroxy-3-methylglutaryl-CoA (catalysed by HMGCS1)
- 3-hydroxy-3-methylglutaryl-CoA is converted to mevalonate (catalysed by HMGCR; Rhea 15991; PMID 23898905)
- Acetyl-CoA is converted to acetoacetyl-CoA + HS-CoA (catalysed by ACAT1; Rhea 21037; PMID 23898905)
- acetoacetyl-CoA + Acetyl-CoA is converted to 3-hydroxy-3-methylglutaryl-CoA (catalysed by HMGCS1; Rhea 10189; PMID 23898905)
- 3-hydroxy-3-methylglutaryl-CoA + NAD(P)H is converted to mevaldyl-CoA + NAD(P)+ (catalysed by HMGCR; PMID 28910500, 23898905)
- mevaldyl-CoA is converted to 3-hydroxy-3-methylglutaryl-CoA + H⁺ (PMID 28910500, 23898905)
- mevaldyl-CoA is converted to mevaldyl + HS-CoA + H⁺ (catalysed by HMGCR; PMID 23898905)
- mevaldyl-CoA is converted to mevalonate (catalysed by HMGCR; PMID 28910500)
- mevaldyl is converted to mevaldyl-CoA (PMID 23898905)
- mevaldyl + NAD(P)H is converted to mevalonate + NAD(P)+ (catalysed by HMGCR; PMID 23898905)
- mevalonate is converted to mevaldyl + H⁺ (PMID 23898905)
- mevalonate -- mevalonate
- mevalonate is converted to mevalonate-P (catalysed by MVK; Rhea 17066; PMID 23898905)
- mevalonate-P is converted to mevalonate-PP (catalysed by PMVK; Rhea 16342; PMID 23898905)
- mevalonate-PP is converted to isopenthyl-PP (catalysed by MVD; Rhea 23733; PMID 23898905)
- isopenthyl-PP is converted to dimethylallyl-PP (catalysed by IDI1, IDI2; Rhea 23285)
- isopenthyl-PP is converted to geranyl-PP (catalysed by FDPS, GGPS1; Rhea 22409; TESTCASE: Substrate 1 out of two, which is needed for conversion, directly connected to product.)
- dimethylallyl-PP is converted to geranyl-PP (catalysed by GGPS1, FDPS; Rhea 22409; TESTCASE: Substrate 2 out of two, which is needed for conversion, directly connected to product.)
- geranyl-PP + isopenthyl-PP is converted to famesyl-PP (catalysed by GGPS1, FDPS; Rhea 19362; TESTCASE: Substrate 1 out of two, which is needed for conversion, connected directly to product, includes anchor to connect substrate 2-> product.)
- famesyl-PP -- famesyl-PP
- famesyl-PP + isopenthyl-PP is converted to geranylgeranyl-PP (catalysed by GGPS1; Rhea 17654)
- famesyl-PP leads to [protein prenylation]
- famesyl-PP is converted to presqualene-PP (catalysed by FDFT1; Rhea 22673)
- presqualene-PP + NAD(P)H is converted to squalene + NAD(P)+ (catalysed by FDFT1; Rhea 22233)
- presqualene-PP + NADH is converted to squalene + NAD+ (catalysed by FDFT1)
- squalene leads to [cholesterol synthesis]
- geranylgeranyl-PP leads to [protein prenylation]

Gene products (13): FDFT1, ACAT1, HMGCL, HMGCS1, IDI1, MVK, FDPS, PMVK, MVD, GGPS1, IDI2, ACAT2, HMGCR

Small molecules: dimethylallyl-PP (ChEBI 57623), NAD(P)H (CHEBI:16474), acetoacetate (ChEBI 13705), HS-CoA (ChEBI 57287), Acetyl-CoA (ChEBI 57288), NADH (ChEBI 57945), 3-hydroxy-3-methylglutaryl-CoA (CHEBI:43074), acetoacetyl-CoA (Wikidata Q2639429), mevaldyl-CoA (InChIKey RGCJQGNQJYHPPZ-FMMSQWOCSA-I), mevalonate (CHEBI:36464), mevalonate-P (ChEBI 58146), mevalonate-PP (CHEBI:57557), isopenthyl-PP (ChEBI 128769), geranyl-PP (ChEBI 58057), famesyl-PP (ChEBI 175763), geranylgeranyl-PP (ChEBI 58756), presqualene-PP (ChEBI 57310), squalene (Wikidata Q407560), acetoacetyl-CoA (ChEBI 57286), Acetyl-CoA (CHEBI:57288), mevaldyl (Wikidata Q113961354), NAD(P)+ (CHEBI:18009), H⁺ (ChEBI 15378), NAD(P)H (CHEBI:57783), NAD(P)+ (CHEBI:58349), NAD+ (ChEBI 57540)

Linked pathways: Mitochondrial beta-oxidation of fatty acids; cholesterol synthesis; protein prenylation
Diagram labels: Mitochondria; Cytosol; Legend; Metabolite; Protein; Pathway; Transport; Conversion; Peroxisome; Stimulation; Catalysis; Endoplasmic reticulum
Notes on components:
- dimethylallyl-PP: AKA Dimethylallyl diphosphate
- HS-CoA: Added due to information present in Rhea
- IDI1: TESTCASE: Protein 1 of two individual proteins carrying out the same conversion; same Rhea, diff. kinetic values.
- 3-hydroxy-3-methylglutaryl-CoA: Annotated with (3S) ID
- acetoacetyl-CoA: TESTCASE: Annotated with ID missing charge; according to Rhea should be CHEBI:57286
- mevaldyl-CoA: Annotated through ChemSpider API [https://www.chemspider.com/InChI.asmx], starting from SMILES: C[C@](O)(CC([O-])=O)CC(O)SCCNC(=O)CCNC(=O)[C@H](O)C(C)(C)COP([O-])(=O)OP([O-])(=O)OC[C@H]1O[C@H]([C@H](O)[C@@H]1OP([O-])([O-])=O)n1cnc2c(N)ncnc12 ; converted to InCHI and then to InCHIKey
- mevaldyl-CoA: "hemithioacetal, most likely the prominent reaction intermediate" [PMID:23898905]
- mevalonate: Annotated with (R)-mevalonate ID
- mevalonate-P: AKA (R)-5-phosphomevalonate
- mevalonate-PP: AKA (R)-5-diphosphomevalonate
- squalene: TESTCASE: correct mapping from Wikidata to ChEBI-ID (based on Rhea)
- IDI2: TESTCASE: Protein 2 of two individual proteins carrying out the same conversion; same Rhea, diff. kinetic values.
- HMGCR: Note: 1.1.1.88 is EC class relevant for bacteria, with corresponding Rhea:14833. This Protein has been annotated with the mammalian EC class 1.1.1.34, corresponding Rhea:15989.
- mevaldyl: Annotated through ChemSpider API [https://www.chemspider.com/InChI.asmx], starting from SMILES: C[C@@](O)(CC=O)CC([O-])=O ; converted to InCHI and then to InCHIKey
- mevaldyl: "aldehyde intermediate, which has never been detected experimentally" [PMID:23898905]
References:
- Mazein A et al. (2013) A comprehensive machine-readable view of the mammalian cholesterol biosynthesis pathway. Biochem Pharmacol. PMID 23583456
- Haines BE et al. (2013) The increasingly complex mechanism of HMG-CoA reductase. Acc Chem Res. PMID 23898905
- Benson HE et al. (2017) Is systems pharmacology ready to impact upon therapy development? A study on the cholesterol biosynthesis pathway. Br J Pharmacol. PMID 28910500